Organism: Rickettsia bellii (strain RML369-C)

Sub-pathway: L-homoserine from L-aspartate
Step 1 of 3: Aspartokinase, gene lysC (RBE_1404), UniProt Q1RGM9, EC 2.7.2.4
  L-aspartate + ATP = 4-phospho-L-aspartate + ADP [RHEA:23776]
Step 2 of 3: Aspartate-semialdehyde dehydrogenase, gene asd (RBE_0820), UniProt Q1RIB3, EC 1.2.1.11
  L-aspartate 4-semialdehyde + phosphate + NADP(+) = 4-phospho-L-aspartate + NADPH + H(+) [RHEA:24284]
  Function: Catalyzes the NADPH-dependent formation of L-aspartate-semialdehyde (L-ASA) by the reductive dephosphorylation of L-aspartyl-4-phosphate.
  Evidence for the pathway: by sequence model

Pathway: L-methionine biosynthesis via de novo pathway (amino-acid biosynthesis) in Rickettsia bellii (strain RML369-C).
